Organism: Escherichia coli O6:H1 (strain CFT073 / ATCC 700928 / UPEC)

Sub-pathway: XMP from xanthine
Step 1 of 1: Xanthine-guanine phosphoribosyltransferase, gene gpt (c0384), UniProt Q8FKM7, EC 2.4.2.-, 2.4.2.22
  guanine + 5-phospho-alpha-D-ribose 1-diphosphate => GMP + diphosphate [RHEA:25424]
  xanthine + 5-phospho-alpha-D-ribose 1-diphosphate => XMP + diphosphate [RHEA:10800]
  hypoxanthine + 5-phospho-alpha-D-ribose 1-diphosphate => IMP + diphosphate [RHEA:17973]
  Cofactors: Mg(2+)
  Location: Cell inner membrane; Peripheral membrane protein
  Evidence for the pathway: by sequence model

Pathway: XMP biosynthesis via salvage pathway (purine metabolism) in Escherichia coli O6:H1 (strain CFT073 / ATCC 700928 / UPEC).
